Sucla2 (MGI:MGI:1306775)
GO-CAM causal activity model. Organism: Mus musculus.

Annotated activities:
- Sucla2 has succinate-CoA ligase activity [PMID 9765291]
Other statements:
- Sucla2 (located in mitochondrion (part of brain)) [PMID 14651853]
- Sucla2 (located in mitochondrion (part of heart)) [PMID 14651853]
- Sucla2 (located in mitochondrion (part of liver)) [PMID 14651853]
- Sucla2 (located in mitochondrion (part of metanephros)) [PMID 14651853]
- Sucla2 (located in mitochondrion) [PMID 18614015]